Sorafenib (USAN/INN)
KEGG drug D08524

Properties:
Formula: C21H16ClF3N4O3
Exact mass: 464.0863
Mol weight: 464.82

Efficacy:
Antineoplastic, Tyrosine kinase inhibitor

Targets:
RAF1
BRAF
FLT3 (CD135)
PDGFRB
VEGFR2 (KDR)
VEGFR3 (FLT4)
KIT (CD117)
RET

Pathways of the targets:
MAPK signaling pathway (hsa04010)
ErbB signaling pathway (hsa04012)
VEGF signaling pathway (hsa04370)
Pathways in cancer (hsa05200)
Renal cell carcinoma (hsa05211)
Thyroid cancer (hsa05216)
Hepatocellular carcinoma (hsa05225)

Class:
Antineoplastic
DG01918  Tyrosine kinase inhibitor

Classification:
Anatomical Therapeutic Chemical (ATC) classification > L ANTINEOPLASTIC AND IMMUNOMODULATING AGENTS > L01 ANTINEOPLASTIC AGENTS > L01E PROTEIN KINASE INHIBITORS > L01EX Other protein kinase inhibitors > L01EX02 Sorafenib
Drug groups > Antineoplastic > DG01918  Tyrosine kinase inhibitor > DG00713  Sorafenib
Target-based classification of drugs > Protein kinases > Serine/threonine kinases > TKL group > BRAF
Target-based classification of drugs > Protein kinases > Serine/threonine kinases > TKL group > RAF1
Target-based classification of drugs > Protein kinases > Receptor tyrosine kinases (RTK) > PDGFR family > PDGFRB
Target-based classification of drugs > Protein kinases > Receptor tyrosine kinases (RTK) > PDGFR family > KIT (CD117)
Target-based classification of drugs > Protein kinases > Receptor tyrosine kinases (RTK) > PDGFR family > FLT3 (CD135)
Target-based classification of drugs > Protein kinases > Receptor tyrosine kinases (RTK) > VEGFR family > VEGFR2 (KDR)
Target-based classification of drugs > Protein kinases > Receptor tyrosine kinases (RTK) > VEGFR family > VEGFR3 (FLT4)
Target-based classification of drugs > Protein kinases > Receptor tyrosine kinases (RTK) > RET family > RET

Comment:
Treatment of hepatocellular carcinoma, renal cell carcinoma
ATC code: L01EX02
Chemical structure group: DG00713
Product (DG00713): D06272<JP/US>

Cross-references:
CAS: 284461-73-0
PubChem: 96025209
ChEBI: 50924
PDB-CCD: BAX[PDBj]
LigandBox: D08524
J-GLOBAL: J1.961.269D
